Organism: Felis catus (Cat) (Felis silvestris catus)

Member: Cytochrome P450 1A2, gene CYP1A2, UniProt Q5KQT6, EC 1.14.14.1, 4.2.1.152
  an organic molecule + reduced [NADPH--hemoprotein reductase] + O2 => an alcohol + oxidized [NADPH--hemoprotein reductase] + H2O + H(+) [RHEA:17149]
  17beta-estradiol + reduced [NADPH--hemoprotein reductase] + O2 => 2-hydroxy-17beta-estradiol + oxidized [NADPH--hemoprotein reductase] + H2O + H(+) [RHEA:47212]
  17beta-estradiol + reduced [NADPH--hemoprotein reductase] + O2 => 4-hydroxy-17beta-estradiol + oxidized [NADPH--hemoprotein reductase] + H2O + H(+) [RHEA:47280]
  estrone + reduced [NADPH--hemoprotein reductase] + O2 => 2-hydroxyestrone + oxidized [NADPH--hemoprotein reductase] + H2O + H(+) [RHEA:47208]
  estrone + reduced [NADPH--hemoprotein reductase] + O2 => 4-hydroxyestrone + oxidized [NADPH--hemoprotein reductase] + H2O + H(+) [RHEA:47292]
  cholesterol + reduced [NADPH--hemoprotein reductase] + O2 => 25-hydroxycholesterol + oxidized [NADPH--hemoprotein reductase] + H2O + H(+) [RHEA:50256]
  all-trans-retinol + reduced [NADPH--hemoprotein reductase] + O2 => all-trans-retinal + oxidized [NADPH--hemoprotein reductase] + 2 H2O + H(+) [RHEA:42092]
  all-trans-retinal + reduced [NADPH--hemoprotein reductase] + O2 => all-trans-retinoate + oxidized [NADPH--hemoprotein reductase] + H2O + 2 H(+) [RHEA:42088]
  (5Z,8Z,11Z,14Z)-eicosatetraenoate + reduced [NADPH--hemoprotein reductase] + O2 => (14R,15S)-epoxy-(5Z,8Z,11Z)-eicosatrienoate + oxidized [NADPH--hemoprotein reductase] + H2O + H(+) [RHEA:49860]
  (5Z,8Z,11Z,14Z)-eicosatetraenoate + reduced [NADPH--hemoprotein reductase] + O2 => (14S,15R)-epoxy-(5Z,8Z,11Z)-eicosatrienoate + oxidized [NADPH--hemoprotein reductase] + H2O + H(+) [RHEA:49856]
  (5Z,8Z,11Z,14Z,17Z)-eicosapentaenoate + reduced [NADPH--hemoprotein reductase] + O2 => (17R,18S)-epoxy-(5Z,8Z,11Z,14Z)-eicosatetraenoate + oxidized [NADPH--hemoprotein reductase] + H2O + H(+) [RHEA:39779]
  (4Z,7Z,10Z,13Z,16Z,19Z)-docosahexaenoate + reduced [NADPH--hemoprotein reductase] + O2 => (19R,20S)-epoxy-(4Z,7Z,10Z,13Z,16Z)-docosapentaenoate + oxidized [NADPH--hemoprotein reductase] + H2O + H(+) [RHEA:52120]
  (5S)-hydroperoxy-(6E,8Z,11Z,14Z)-eicosatetraenoate => 5-oxo-(6E,8Z,11Z,14Z)-eicosatetraenoate + H2O [RHEA:48632]
  (12S)-hydroperoxy-(5Z,8Z,10E,14Z)-eicosatetraenoate => 12-oxo-(5Z,8Z,10E,14Z)-eicosatetraenoate + H2O [RHEA:37947]
  (15S)-hydroperoxy-(5Z,8Z,11Z,13E)-eicosatetraenoate => 15-oxo-(5Z,8Z,11Z,13E)-eicosatetraenoate + H2O [RHEA:48636]
  (13S)-hydroperoxy-(9Z,11E)-octadecadienoate => 13-oxo-(9Z,11E)-octadecadienoate + H2O [RHEA:48716]
  (5Z,8Z,11Z,14Z)-eicosatetraenoate + reduced [NADPH--hemoprotein reductase] + O2 => 13-hydroxy-(5Z,8Z,11Z,14Z)-eicosatetraenoate + oxidized [NADPH--hemoprotein reductase] + H2O + H(+) [RHEA:52292]
  (5Z,8Z,11Z,14Z)-eicosatetraenoate + reduced [NADPH--hemoprotein reductase] + O2 => 19-hydroxy-(5Z,8Z,11Z,14Z)-eicosatetraenoate + oxidized [NADPH--hemoprotein reductase] + H2O + H(+) [RHEA:39759]
  (9Z,12Z)-octadecadienoate + reduced [NADPH--hemoprotein reductase] + O2 => 11-hydroxy-(9Z,12Z)-octadecadienoate + oxidized [NADPH--hemoprotein reductase] + H2O + H(+) [RHEA:52284]
  Cofactors: heme
  Location: Endoplasmic reticulum membrane; Peripheral membrane protein. Microsome membrane; Peripheral membrane protein
  Evidence for the pathway: by similarity

Pathway: cholesterol metabolism (steroid metabolism) in Felis catus (Cat) (Felis silvestris catus).
